Functional roles, each with the reactions it catalyses.

Aminoacyl-histidine dipeptidase (Peptidase D) (EC 3.4.13.3)
  H2O + Cys-Gly <=> Glycine + L-Cysteine (rxn00650)
  H2O + ala-L-asp-L <=> L-Alanine + L-Aspartate (rxn12633)
  H2O + gly-glu-L <=> L-Glutamate + Glycine (rxn12634)
  H2O + Gly-Met <=> Glycine + L-Methionine (rxn12635)
  H2O + H+ + met-L-ala-L <=> L-Alanine + L-Methionine (rxn12636)
  H2O + gly-asp-L <=> Glycine + L-Aspartate (rxn12637)
  H2O + gly-pro-L <=> Glycine + L-Proline (rxn12638)
  H2O + Ala-Gln <=> L-Alanine + L-Glutamine (rxn12639)
  H2O + ala-L-glu-L <=> L-Glutamate + L-Alanine (rxn12640)
  H2O + L-alanylglycine <=> Glycine + L-Alanine (rxn12641)
  H2O + Ala-His <=> L-Alanine + H+ + L-Histidine (rxn12642)
  H2O + Ala-Leu <=> L-Alanine + L-Leucine (rxn12643)
  H2O + ala-L-Thr-L <=> L-Alanine + L-Threonine (rxn12644)
  H2O + gly-asn-L <=> Glycine + L-Asparagine (rxn12645)
  H2O + Gly-Gln <=> Glycine + L-Glutamine (rxn12646)
  H2O + Gly-Cys <=> Glycine + L-Cysteine (rxn12844)
  H2O + Gly-Leu <=> Glycine + L-Leucine (rxn12845)
  H2O + Gly-Phe <=> Glycine + L-Phenylalanine (rxn12846)
  H2O + Gly-Tyr <=> Glycine + L-Tyrosine (rxn12847)

These steps belong to the SEED subsystem Recycling of Peptidoglycan Amino Acids.
Class: Cell Wall and Capsule